Organism: Rattus norvegicus
Assembly: Heterodimer

Components:
1. Bcl2l1 (Bcl-2-like protein 1, UniProt P53563-1)
2. Bbc3 (Bcl-2-binding component 3, UniProt Q80ZG6)

Evidence: biological system reconstruction evidence based on orthology evidence used in manual assertion (ECO:0005544)
References: PMID 14634621, PMID 25618543

Complex: PUMA:BCL-XL complex
Complex Portal accession: CPX-2030
Also called: PUMA:BCL-XL; PUMA:BCLXL; BCL-XL:PUMA; BCLXL:PUMA; BBC3:BCL-XL; BBC3:BCLXL; BCL-XL:BBC3; BCLXL:BBC3

BH3 domain-containing PUMA interacts with and inhibits anti-apoptotic BCL-XL.

Gene Ontology: positive regulation of apoptos (GO:0043065)